SynGO synapse annotation of Pfn2
Organism: Mus musculus
Type: Gene Ontology causal activity model
Rationale: 26/10/2017 Pim - This paper compares the function of PFN1 and PFN2 at synapses. - PFN2a but not PFN1 influences spine motility, synapse function, and spine plasticity - Both PFN2a (reduces actin polymerization) and PFN1 (promotes actin polymerization) regulate actin dynamics in spines - Authors propose that there is a developmental difference between PFN1 and PFN2 since PFN1 is predominanty expressed at P0 and then is downregulated. - PFN1 but not PFN2 is able to rescue the spine morphology phenotype in FXS mouse model (characterized by immature spines). In conclusion: PFN1 seems to affect spine morphology in the developing CNS, whereas PFN2a affects spine morphology and synaptic transmission in the mature CNS. Both do this via modulation of the actin cytoskeleton (Fig.3) - 'modification' term is selected because the reorganization takes place after a cLTP stimulus.. Experimental description: M&M: "Unless otherwise specified, C57bl/6 animals were used..."
Gene products: Pfn2

Annotated activities:
1. activity of Pfn2 [PMID 26951674]
   part of: modification of postsynaptic actin cytoskeleton (occurs in glutamatergic synapse (part of hippocampal formation)) [PMID 26951674]